# Glycine N-acyltransferase (gene GLYAT, UniProt Q6IB77, HMDBP07349, locus 11q12.1); also called AAc, Acyl-CoA:glycine N-acyltransferase, Aralkyl acyl-CoA N-acyltransferase, Aralkyl acyl-CoA:amino acid N-acyltransferase, HRP-1(CLP), Benzoyl-coenzyme A:glycine N-acyltransferase, Glycine N-benzoyltransferase

Organism: Homo sapiens
Type: enzyme
EC: 2.3.1.13, 2.3.1.71
Location: Mitochondrion
General function: Involved in glycine N-acyltransferase activity
Specific function: Mitochondrial acyltransferase which transfers an acyl group to the N-terminus of glycine and glutamine, although much less efficiently. Can conjugate numerous substrates to form a variety of N-acylglycines, with a preference for benzoyl-CoA over phenylacetyl-CoA as acyl donors. Thereby detoxify xenobiotics, such as benzoic acid or salicylic acid, and endogenous organic acids, such as isovaleric acid.
Domains: Gly_acyl_tr_C (PF08444), Gly_acyl_tr_N (PF06021)

## Reactions
Vanillic acid = Vanilloylglycine (predicted data)
3-Methoxybenzoic acid = 2-{[hydroxy(3-methoxyphenyl)methylidene]amino}acetic acid (predicted data)
2-Pyrocatechuic acid = 2-{[(2,3-dihydroxyphenyl)(hydroxy)methylidene]amino}acetic acid (predicted data)
Gentisic acid = Gentisuric acid (predicted data)
Indole-3-carboxylic acid = 2-{[hydroxy(1H-indol-3-yl)methylidene]amino}acetic acid (predicted data)
5-hydroxy-1H-indole-3-carboxylic acid = 2-{[hydroxy(5-hydroxy-1H-indol-3-yl)methylidene]amino}acetic acid (predicted data)
6-hydroxy-1H-indole-3-carboxylic acid = 2-{[hydroxy(6-hydroxy-1H-indol-3-yl)methylidene]amino}acetic acid (predicted data)
7-hydroxy-1H-indole-3-carboxylic acid = 2-{[hydroxy(7-hydroxy-1H-indol-3-yl)methylidene]amino}acetic acid (predicted data)
4-hydroxy-1H-indole-3-carboxylic acid = 2-{[hydroxy(4-hydroxy-1H-indol-3-yl)methylidene]amino}acetic acid (predicted data)
Coumarin-4-carboxylic acid = 2-{[hydroxy(2-oxo-2H-chromen-4-yl)methylidene]amino}acetic acid (predicted data)
6-hydroxy-2-oxo-2H-chromene-4-carboxylic acid = 2-{[hydroxy(6-hydroxy-2-oxo-2H-chromen-4-yl)methylidene]amino}acetic acid (predicted data)
7-hydroxy-2-oxo-2H-chromene-4-carboxylic acid = 2-{[hydroxy(7-hydroxy-2-oxo-2H-chromen-4-yl)methylidene]amino}acetic acid (predicted data)
8-hydroxy-2-oxo-2H-chromene-4-carboxylic acid = 2-{[hydroxy(8-hydroxy-2-oxo-2H-chromen-4-yl)methylidene]amino}acetic acid (predicted data)
5-hydroxy-2-oxo-2H-chromene-4-carboxylic acid = 2-{[hydroxy(5-hydroxy-2-oxo-2H-chromen-4-yl)methylidene]amino}acetic acid (predicted data)
Theaflavic acid = 2-({hydroxy[3,4,6-trihydroxy-5-oxo-1-(3,5,7-trihydroxy-3,4-dihydro-2H-1-benzopyran-2-yl)-5H-benzo[7]annulen-8-yl]methylidene}amino)acetic acid (predicted data)
Epitheaflavic acid 3'-gallate = 2-[({1-[5,7-dihydroxy-3-(3,4,5-trihydroxybenzoyloxy)-3,4-dihydro-2H-1-benzopyran-2-yl]-3,4,6-trihydroxy-5-oxo-5H-benzo[7]annulen-8-yl}(hydroxy)methylidene)amino]acetic acid (predicted data)
5-hydroxy-2-{[1-hydroxy-3-(3-methoxyphenyl)prop-2-en-1-ylidene]amino}-4-methoxybenzoic acid = 2-{[hydroxy(5-hydroxy-2-{[1-hydroxy-3-(3-methoxyphenyl)prop-2-en-1-ylidene]amino}-4-methoxyphenyl)methylidene]amino}acetic acid (predicted data)
4,5-dihydroxy-2-{[1-hydroxy-3-(3-methoxyphenyl)prop-2-en-1-ylidene]amino}benzoic acid = 2-{[(4,5-dihydroxy-2-{[1-hydroxy-3-(3-methoxyphenyl)prop-2-en-1-ylidene]amino}phenyl)(hydroxy)methylidene]amino}acetic acid (predicted data)
5-hydroxy-2-{[1-hydroxy-3-(3-hydroxyphenyl)prop-2-en-1-ylidene]amino}-4-methoxybenzoic acid = 2-{[hydroxy(5-hydroxy-2-{[1-hydroxy-3-(3-hydroxyphenyl)prop-2-en-1-ylidene]amino}-4-methoxyphenyl)methylidene]amino}acetic acid (predicted data)
5-hydroxy-2-({hydroxy[3-(3-methoxyphenyl)oxiran-2-yl]methylidene}amino)-4-methoxybenzoic acid = 2-({hydroxy[5-hydroxy-2-({hydroxy[3-(3-methoxyphenyl)oxiran-2-yl]methylidene}amino)-4-methoxyphenyl]methylidene}amino)acetic acid (predicted data)
2,4-Dihydroxybenzoic acid = 2-{[(2,4-dihydroxyphenyl)(hydroxy)methylidene]amino}acetic acid (predicted data)
4-hydroxy-3-(3-methylbut-2-en-1-yl)benzoic acid = 2-{[4-hydroxy-3-(3-methylbut-2-en-1-yl)phenyl]formamido}acetic acid (predicted data)
4-hydroxy-3-(4-hydroxy-3-methylbut-2-en-1-yl)benzoic acid = 2-{[4-hydroxy-3-(4-hydroxy-3-methylbut-2-en-1-yl)phenyl]formamido}acetic acid (predicted data)
3-[(3,3-dimethyloxiran-2-yl)methyl]-4-hydroxybenzoic acid = 2-[({3-[(3,3-dimethyloxiran-2-yl)methyl]-4-hydroxyphenyl}(hydroxy)methylidene)amino]acetic acid (predicted data)
3,4-dihydroxy-5-(3-methylbut-2-en-1-yl)benzoic acid = 2-({[3,4-dihydroxy-5-(3-methylbut-2-en-1-yl)phenyl](hydroxy)methylidene}amino)acetic acid (predicted data)
Isovanillic acid = 2-{[hydroxy(3-hydroxy-4-methoxyphenyl)methylidene]amino}acetic acid (predicted data)
2,5-dihydroxy-4-methoxybenzoic acid = 2-{[(2,5-dihydroxy-4-methoxyphenyl)(hydroxy)methylidene]amino}acetic acid (predicted data)
2,3-dihydroxy-4-methoxybenzoic acid = 2-{[(2,3-dihydroxy-4-methoxyphenyl)(hydroxy)methylidene]amino}acetic acid (predicted data)
2,3,4-trimethoxybenzoic acid = 2-{[hydroxy(2,3,4-trimethoxyphenyl)methylidene]amino}acetic acid (predicted data)
3-hydroxy-2,4-dimethoxybenzoic acid = 2-{[hydroxy(3-hydroxy-2,4-dimethoxyphenyl)methylidene]amino}acetic acid (predicted data)
2-hydroxy-3,4-dimethoxybenzoic acid = 2-{[hydroxy(2-hydroxy-3,4-dimethoxyphenyl)methylidene]amino}acetic acid (predicted data)
4-hydroxy-2,3-dimethoxybenzoic acid = 2-{[hydroxy(4-hydroxy-2,3-dimethoxyphenyl)methylidene]amino}acetic acid (predicted data)
6-hydroxy-2,3,4-trimethoxybenzoic acid = 2-{[hydroxy(6-hydroxy-2,3,4-trimethoxyphenyl)methylidene]amino}acetic acid (predicted data)
2-Methoxybenzoic acid = 2-{[hydroxy(2-methoxyphenyl)methylidene]amino}acetic acid (predicted data)
2,4-dihydroxy-3-methoxybenzoic acid = 2-{[(2,4-dihydroxy-3-methoxyphenyl)(hydroxy)methylidene]amino}acetic acid (predicted data)
2,4-dihydroxy-5-methoxybenzoic acid = 2-{[(2,4-dihydroxy-5-methoxyphenyl)(hydroxy)methylidene]amino}acetic acid (predicted data)
Acyl-CoA+Glycine = Coenzyme A+N-acylglycine (experimental data)
reaction R05841 (experimental data)
4-Hydroxybenzoic acid = p-Hydroxyhippuric acid (predicted data)
Benzoic acid = Hippuric acid (predicted data)
Protocatechuic acid = 2-{[(3,4-dihydroxyphenyl)(hydroxy)methylidene]amino}acetic acid (predicted data)
3-Hydroxybenzoic acid = 3-Hydroxyhippuric acid (predicted data)
m-Trigallic acid = 2-[({3-[3,4-dihydroxy-5-(3,4,5-trihydroxybenzoyloxy)benzoyloxy]-4,5-dihydroxyphenyl}(hydroxy)methylidene)amino]acetic acid (predicted data)
3,4-dihydroxy-5-(3,4,5-trihydroxybenzoyloxy)benzoic acid = 2-({[3,4-dihydroxy-5-(3,4,5-trihydroxybenzoyloxy)phenyl](hydroxy)methylidene}amino)acetic acid (predicted data)
Gallic acid = 2-{[hydroxy(3,4,5-trihydroxyphenyl)methylidene]amino}acetic acid (predicted data)
3-[3,4-dihydroxy-5-(3,4,5-trihydroxybenzoyloxy)benzoyloxy]-2,4,5-trihydroxybenzoic acid = 2-[({3-[3,4-dihydroxy-5-(3,4,5-trihydroxybenzoyloxy)benzoyloxy]-2,4,5-trihydroxyphenyl}(hydroxy)methylidene)amino]acetic acid (predicted data)
3,4-dihydroxy-5-[2,4,5-trihydroxy-3-(3,4,5-trihydroxybenzoyloxy)benzoyloxy]benzoic acid = 2-[({3,4-dihydroxy-5-[2,4,5-trihydroxy-3-(3,4,5-trihydroxybenzoyloxy)benzoyloxy]phenyl}(hydroxy)methylidene)amino]acetic acid (predicted data)
3-[3,4-dihydroxy-5-(2,3,4,5-tetrahydroxybenzoyloxy)benzoyloxy]-4,5-dihydroxybenzoic acid = 2-[({3-[3,4-dihydroxy-5-(2,3,4,5-tetrahydroxybenzoyloxy)benzoyloxy]-4,5-dihydroxyphenyl}(hydroxy)methylidene)amino]acetic acid (predicted data)
2,4,5-trihydroxy-3-(3,4,5-trihydroxybenzoyloxy)benzoic acid = 2-({hydroxy[2,4,5-trihydroxy-3-(3,4,5-trihydroxybenzoyloxy)phenyl]methylidene}amino)acetic acid (predicted data)
3,4-dihydroxy-5-(2,3,4,5-tetrahydroxybenzoyloxy)benzoic acid = 2-({[3,4-dihydroxy-5-(2,3,4,5-tetrahydroxybenzoyloxy)phenyl](hydroxy)methylidene}amino)acetic acid (predicted data)
2,3,4-trihydroxy-5-(3,4,5-trihydroxybenzoyloxy)benzoic acid = 2-({hydroxy[2,3,4-trihydroxy-5-(3,4,5-trihydroxybenzoyloxy)phenyl]methylidene}amino)acetic acid (predicted data)
2,3,4,5-tetrahydroxybenzoic acid = 2-{[hydroxy(2,3,4,5-tetrahydroxyphenyl)methylidene]amino}acetic acid (predicted data)
3,5-Dihydroxybenzoic acid = 2-{[(3,5-dihydroxyphenyl)(hydroxy)methylidene]amino}acetic acid (predicted data)
1-oxo-1H-isochromene-3-carboxylic acid = 2-{[hydroxy(1-oxo-1H-isochromen-3-yl)methylidene]amino}acetic acid (predicted data)
7-hydroxy-1-oxo-1H-isochromene-3-carboxylic acid = 2-[(7-hydroxy-1-oxo-1H-isochromen-3-yl)formamido]acetic acid (predicted data)
6-hydroxy-1-oxo-1H-isochromene-3-carboxylic acid = 2-{[hydroxy(6-hydroxy-1-oxo-1H-isochromen-3-yl)methylidene]amino}acetic acid (predicted data)
5-hydroxy-1-oxo-1H-isochromene-3-carboxylic acid = 2-[(5-hydroxy-1-oxo-1H-isochromen-3-yl)formamido]acetic acid (predicted data)
6-hydroxy-7-methoxy-2H-1,3-benzodioxole-5-carboxylic acid = 2-{[hydroxy(6-hydroxy-7-methoxy-2H-1,3-benzodioxol-5-yl)methylidene]amino}acetic acid (predicted data)
7-hydroxy-6-methoxy-2H-1,3-benzodioxole-5-carboxylic acid = 2-{[hydroxy(7-hydroxy-6-methoxy-2H-1,3-benzodioxol-5-yl)methylidene]amino}acetic acid (predicted data)
4,4',5,5',6,6'-hexahydroxy-[1,1'-biphenyl]-2,2'-dicarboxylic acid = 6'-[(carboxymethyl)-C-hydroxycarbonimidoyl]-2',3',4,4',5,6-hexahydroxy-[1,1'-biphenyl]-2-carboxylic acid (predicted data)
3,4,8,9,10-pentahydroxy-6-oxo-6H-benzo[c]chromene-1-carboxylic acid = 2-{[hydroxy({3,4,8,9,10-pentahydroxy-6-oxo-6H-benzo[c]chromen-1-yl})methylidene]amino}acetic acid (predicted data)
3,4-Methylenedioxybenzoic acid = 2-{[(2H-1,3-benzodioxol-5-yl)(hydroxy)methylidene]amino}acetic acid (predicted data)
6-hydroxy-2H-1,3-benzodioxole-5-carboxylic acid = 2-{[hydroxy(6-hydroxy-2H-1,3-benzodioxol-5-yl)methylidene]amino}acetic acid (predicted data)
4-methoxy-1-benzofuran-5-carboxylic acid = 2-{[hydroxy(4-methoxy-1-benzofuran-5-yl)methylidene]amino}acetic acid (predicted data)
2,4,6-Trihydroxybenzoic acid = 2-{[hydroxy(2,4,6-trihydroxyphenyl)methylidene]amino}acetic acid (predicted data)
2,3,4,6-tetrahydroxybenzoic acid = 2-{[hydroxy(2,3,4,6-tetrahydroxyphenyl)methylidene]amino}acetic acid (predicted data)
2,3,4-Trihydroxybenzoic acid = 2-{[hydroxy(2,3,4-trihydroxyphenyl)methylidene]amino}acetic acid (predicted data)
2,4,5-trihydroxybenzoic acid = 2-{[hydroxy(2,4,5-trihydroxyphenyl)methylidene]amino}acetic acid (predicted data)
p-Anisic acid = 2-[(4-methoxyphenyl)formamido]acetic acid (predicted data)
2-hydroxy-4-methoxybenzoic acid = 2-{[hydroxy(2-hydroxy-4-methoxyphenyl)methylidene]amino}acetic acid (predicted data)
Salicylic acid = Salicyluric acid (predicted data)
2-(2H-1,3-benzodioxol-5-yl)-6-hydroxy-1-benzofuran-5-carboxylic acid = 2-{[2-(2H-1,3-benzodioxol-5-yl)-6-hydroxy-1-benzofuran-5-yl]formamido}acetic acid (predicted data)
2-(6-hydroxy-2H-1,3-benzodioxol-5-yl)-1-benzofuran-5-carboxylic acid = 2-({hydroxy[2-(6-hydroxy-2H-1,3-benzodioxol-5-yl)-1-benzofuran-5-yl]methylidene}amino)acetic acid (predicted data)
2-(2H-1,3-benzodioxol-5-yl)-7-hydroxy-1-benzofuran-5-carboxylic acid = 2-({[2-(2H-1,3-benzodioxol-5-yl)-7-hydroxy-1-benzofuran-5-yl](hydroxy)methylidene}amino)acetic acid (predicted data)
2-(2H-1,3-benzodioxol-5-yl)-4-hydroxy-1-benzofuran-5-carboxylic acid = 2-({[2-(2H-1,3-benzodioxol-5-yl)-4-hydroxy-1-benzofuran-5-yl](hydroxy)methylidene}amino)acetic acid (predicted data)
Syringic acid = 2-{[hydroxy(4-hydroxy-3,5-dimethoxyphenyl)methylidene]amino}acetic acid (predicted data)
3-O-Methylgallic acid = 2-{[(3,4-dihydroxy-5-methoxyphenyl)(hydroxy)methylidene]amino}acetic acid (predicted data)
3,5-dimethoxybenzoic acid = 2-{[(3,5-dimethoxyphenyl)(hydroxy)methylidene]amino}acetic acid (predicted data)
3-hydroxy-5-methoxybenzoic acid = 2-{[hydroxy(3-hydroxy-5-methoxyphenyl)methylidene]amino}acetic acid (predicted data)

## Pathways
Phenylalanine metabolism (map00360); Phenylalanine metabolism (map00360)

## Associated metabolites
3a,7b,12a-Trihydroxyoxocholanyl-Glycine; 2-Methylbutyrylglycine; 2-Furoylglycine; 3-Methylcrotonylglycine; Deoxycholic acid glycine conjugate; Chenodeoxycholic acid glycine conjugate; Isovalerylglycine; Lithocholic acid glycine conjugate; Hexanoylglycine; Isobutyrylglycine; Hydroxyphenylacetylglycine; Propionylglycine; N-Butyrylglycine; Phenylacetylglycine; Capryloylglycine; Phenylpropionylglycine; Vinylacetylglycine; Valerylglycine; Suberylglycine; Tiglylglycine; N-Acryloylglycine; 3-Phenylpropionylglycine; N-[(3a,5b,7b)-7-hydroxy-24-oxo-3-(sulfooxy)cholan-24-yl]-Glycine; N-[(3a,5b,7a)-3-hydroxy-24-oxo-7-(sulfooxy)cholan-24-yl]-Glycine; Sulfolithocholylglycine; N-[(3a,5b,7a,12a)-3,12-dihydroxy-24-oxo-7-(sulfooxy)cholan-24-yl]-Glycine; N-[(3a,5b,7a,12a)-3,7-dihydroxy-24-oxo-12-(sulfooxy)cholan-24-yl]-Glycine; Glycocholic acid; Glycoursodeoxycholic acid; Salicyluric acid; Hippuric acid; Methyl hippurate; 4-Aminohippuric acid; 3-Hydroxyhippuric acid; Nicotinuric acid; Glutarylglycine; Glycine (PMID 17146584, 17143481); Palmityl-CoA; Heptadecanoyl CoA; Stearoyl-CoA; Eicosanoyl-CoA; Acetyl-CoA; Propionyl-CoA; Butyryl-CoA; Pentanoyl-CoA; Heptanoyl-CoA; Octanoyl-CoA; Nonanoyl-CoA; Decanoyl-CoA (n-C10:0CoA); Undecanoyl-CoA; Lauroyl-CoA; Tetracosanoyl-CoA; Crotonoyl-CoA; Glutaconyl-CoA; trans-2-Hexenoyl-CoA; (2E)-Octenoyl-CoA; (2E)-Decenoyl-CoA; (2E)-Tetradecenoyl-CoA; 3Z-dodecenoyl-CoA; (2E)-Dodecenoyl-CoA; Isobutyryl-CoA; 2-Methylhexanoyl-CoA; Isovaleryl-CoA; Pristanoyl-CoA; Acetylglycine; N-Heptanoylglycine; N-Arachidonoylglycine; 2-Methylbutyryl-CoA; Acrylyl-CoA; (2E)-Hexadecenoyl-CoA; trans-Octadec-2-enoyl-CoA; Hexanoyl-CoA; Isovalerylsarcosine (PMID 6197208); 2-Methylhippuric acid; Coenzyme A; Benzoyl-CoA; Phenylacetyl-CoA; 4-Hydroxybenzoic acid; Benzoic acid; Protocatechuic acid; 3-Hydroxybenzoic acid; m-Trigallic acid; Gallic acid; 3,5-Dihydroxybenzoic acid; 3,4-Methylenedioxybenzoic acid; 2,4,6-Trihydroxybenzoic acid; 2,3,4-Trihydroxybenzoic acid; p-Anisic acid; Salicylic acid; Syringic acid; Vanillic acid; 3-Methoxybenzoic acid; 2-Pyrocatechuic acid; Gentisic acid; Indole-3-carboxylic acid; Coumarin-4-carboxylic acid; Theaflavic acid; Epitheaflavic acid 3'-gallate; 2,4-Dihydroxybenzoic acid; Isovanillic acid; 2-Methoxybenzoic acid

## Gene Ontology
Biological process: acyl-CoA metabolic process; response to toxin; glycine metabolic process; monocarboxylic acid metabolic process; xenobiotic metabolic process
Cellular component: mitochondrial matrix
Component: mitochondrion; organelle; membrane-bounded organelle; intracellular membrane-bounded organelle
Function: glycine n-acyltransferase activity; catalytic activity; n-acyltransferase activity; acyltransferase activity; transferase activity, transferring acyl groups other than amino-acyl groups; transferase activity, transferring acyl groups; transferase activity
Molecular function: glycine N-acyltransferase activity; glycine N-benzoyltransferase activity

## References
PMID 15489334, PMID 16554811, PMID 10630424, PMID 7802672